HUNK
Organism: Homo sapiens
Modification: phosphorylation
Protein name: Hormonally up-regulated neu tumor-associated kinase

Substrates and sites (the sources may list a subunit or partner of the modifying enzyme):
- ITM2A: Thr35 [PhosphoSite, REACH, SIGNOR, Sparser; PMID 31438969]